N-Methyltyramine (cpd01610) in ModelSEED biochemistry

formula C9H14NO, charge 1, mass 152.0; SMILES C[NH2+]CCc1ccc(O)cc1; InChIKey AXVZFRBSCNEKPQ-UHFFFAOYSA-O

Synonyms: 2-(4-hydroxyphenyl)-N-methylethanaminium; N-methyltyraminium cation; N-methyltyraminium(1+)

KEGG C02442; MetaCyc CPD-391; ChEBI 58155

Formed in:
- S-Adenosyl-L-methionine + Tyramine <=> S-Adenosyl-homocysteine + H+ + N-Methyltyramine (rxn01717, EC 2.1.1.27)
- S-Adenosyl-homocysteine + H+ + Hordenine => S-Adenosyl-L-methionine + N-Methyltyramine (rxn02771, EC 2.1.1.-)